Reaction: cholate + an oxidized flavin + H2O = chenodeoxycholate + a reduced flavin + O2
Not balanced or not checked.

The same reaction in each source database:
- MetaCyc: chenodeoxycholate + a reduced [NADPH-hemoprotein reductase] + dioxygen => cholate + an oxidized [NADPH-hemoprotein reductase] + H2O

Names: 5beta-cholestane-3alpha,7alpha-diol 12alpha-hydroxylase
EC numbers: 1.14.14.139 (5beta-cholestane-3alpha,7alpha-diol 12alpha-hydroxylase)
Source identifiers: MetaCyc RXN-21856
MetaNetX MNXR193469
